# Clinafloxacin hydrochloride (USAN)
KEGG drug D02539

## Properties
* Formula: C17H17ClFN3O3. HCl
* Exact mass: 401.0709
* Mol weight: 402.24

## Efficacy
* Antibacterial, Nucleic acid biosynthesis inhibitor

## Targets
* DNA gyrase
* topoisomerase IV

## Class
* Antibacterial
* DG01550  Quinolone
* DG01549  Fluoroquinolone

## Classification
* Drug groups > Antibacterial > DG01550  Quinolone > DG01549  Fluoroquinolone
* Antimicrobials > Antibacterials > Nucleic acid synthesis inhibitor > Fluoroquinolone
* Antimicrobials abbreviations > Antibacterials > Nucleic acid synthesis inhibitor > Fluoroquinolone

## Comment
* Fluoroquinolones

## Cross-references
* CAS: 105956-99-8
* PubChem: 17396710
* LigandBox: D02539
